1 reaction in ModelSEED biochemistry, ordered through shared intermediates.

1. rxn00149 | pyruvaldehyde:NAD+ oxidoreductase | H2O + NAD + 2-Oxopropanal <=> NADH + Pyruvate + 2 H+ | EC 1.2.1.22, 1.2.1.23, 1.2.1.3; dG'0 -7.4 +/- 0.6 kcal/mol (eQuilibrator)

Name of this MetaCyc pathway: methylglyoxal degradation VII
Classes: Methylglyoxal Detoxification; Aldehyde Degradation; Detoxification; Degradation/Utilization/Assimilation